A KEGG ortholog group

[Functional classification]
KEGG Orthology (KO) > Brite Hierarchies > Protein families: genetic information processing > Ubiquitin system
Ubiquitin system > Ubiquitin ligases (E3) > Multi subunit type E3 > SCF complex > Target recognizing subunit (F-box)

Name of this ortholog: F-box and WD-40 domain protein 9
KEGG ortholog K10265
Symbol: FBXW9

[Genes in model organisms]
Homo sapiens (human): FBXW9
Mus musculus (house mouse): Fbxw9
Caenorhabditis elegans (nematode): mec-15
Rattus norvegicus (rat): Fbxw9
Danio rerio (zebrafish): fbxw9

[References]
Jin J et al. Systematic analysis and nomenclature of mammalian F-box proteins. Genes Dev 18:2573-80 (2004) doi:10.1101/gad.1255304
